Automatic matches of the figure's words to Homo sapiens gene names (unchecked): REL, RELB, NFKB2, RELA, NFKB1

Caption: TG2 reprograms the inflammatory signaling circuitry. Inflammatory cytokines produced by infiltrating immune cells induce TG2 expression in cancer cells and host cells (tumor-associated fibroblasts). Due to low Ca2+ and high GTP levels, intracellular TG2 is predominantly present as a cryptic enzyme and serves as a scaffold protein. For example, it interacts with IκBα and results in its degradation via a proteasome-independent pathway. This results in increased activation of NF-κB. Activated NF-κB translocates to the nucleus and induces expression of multiple genes. TG2 is also a target gene for NF-κB, which results in an auto-induction loop between NF-κB and TG2. NF-κB regulates genes involved in promoting drug resistance and metastasis. TG2 expression in fibroblasts induces the synthesis of ECM proteins (e.g., collagens, fibronectin). Extracellular TG2, in turn, crosslinks these and other proteins and stabilizes the ECM. Low turnover of TG2-modified ECM, coupled with enhanced synthesis of ECM component proteins, results in fibrosis and desmoplastic response, which further promote aggressive phenotype in cancer cells.
Paper: Transglutaminase Regulation of Cell Function. Richard L. Eckert, et al. Physiol Rev. 2014 Apr;94(2):383-417. PMC4044299, F9
Pathway figure: TG2 reprograms the inflammatory signaling circuitry
